Curated chemical-gene interactions, Comparative Toxicogenomics Database
Organism: Homo sapiens

Interactions in context:
- ALDH1A1 protein results in increased oxidation of the compound (PMID 18940187)
- ALDH2 protein results in increased oxidation of the compound (PMID 18940187)
- ALDH3A1 protein results in increased oxidation of the compound (PMID 18940187)
- ALDH5A1 protein results in increased oxidation of the compound (PMID 18940187)
- ALDH9A1 protein results in increased oxidation of the compound (PMID 18940187)

Compound: n-butoxyacetaldehyde (MeSH C053320)
